Pectin degradation in Shouchella clausii (strain KSM-K16) (Alkalihalobacillus clausii)

Class: Glycan metabolism

Sub-pathway: 2-dehydro-3-deoxy-D-gluconate from pectin
Step 4 of 5: 4-deoxy-L-threo-5-hexosulose-uronate ketol-isomerase, gene kduI (ABC0994), UniProt Q5WJC2, EC 5.3.1.17
  5-dehydro-4-deoxy-D-glucuronate = 3-deoxy-D-glycero-2,5-hexodiulosonate [RHEA:23896]
  Cofactors: Zn(2+)
  Function: Catalyzes the isomerization of 5-dehydro-4-deoxy-D-glucuronate to 3-deoxy-D-glycero-2,5-hexodiulosonate.
  Evidence for the pathway: by sequence model
